PTPRM: innate immunity interactions
Curated in InnateDB. Organism: Homo sapiens.

PTPRM physically interacts with GNB2L1 (physical interaction). coimmunoprecipitation, epithelial cell, prostate cancer cell line, PMID 11801604; two hybrid, PMID 11278757